Relations of Homo sapiens SLC6A2 in PhosphoSitePlus, through Pathway Commons

SLC6A2 has its phosphorylation controlled by MAPK14 [PMID 21498515, 28017803]; PRKCA [PMID 16740633, 23979140]; PRKCE [PMID 16740633, 23979140].